# TFG
Organism: Homo sapiens
Identifier: Q92734
Protein name: Protein TFG

Regulation collected from pathway and interaction resources:
MAP3K3 (Mitogen-activated protein kinase kinase kinase 3) acts on TFG [PhosphoPoint, SPIKE; PMID 14743216, 17145710]
TRIM68 (E3 ubiquitin-protein ligase TRIM68) inhibits TFG [SIGNOR; PMID 24999993]
TSSK2 (Testis-specific serine/threonine-protein kinase 2) acts on TFG [HPRD, PhosphoPoint; PMID 11591653]
Signalling regulators without a cited paper, each acts on TFG: SRC [PhosphoSite, iPTMnet]
Phosphorylation at Tyr33 by SRC [PhosphoSite]
Phosphorylation at Tyr247 by SRC [PhosphoSite]
Binding partners, no direction known: ANXA11 [HINT, InnateDB, IntAct; PMID 25910212, 25416956, 31515488]; ARL15 [HPRD, SPIKE; PMID 16169070]; BOLL [HuRI, IntAct; PMID 25416956]; CEP126 [HPRD, SPIKE; PMID 16169070, 17145710]; CEP55 [HuRI, IntAct; PMID 25416956, 32296183]; CFTR [HINT, IntAct, SPIKE; PMID 17110338, 35156780, 17145710]; CRMP1 [HPRD, SPIKE; PMID 16169070]; CSTF2 [HuRI, IntAct; PMID 25416956, 32296183]; ERG28 [HPRD, SPIKE; PMID 16169070]; GBP2 [HPRD, SPIKE; PMID 16169070]; GPRASP1 [HPRD, SPIKE; PMID 16169070]; HGS [HINT, HuRI; PMID 26871637]; MAGED1 [HuRI, IntAct; PMID 25416956, 32296183]; MAPK1IP1L [HuRI, IntAct; PMID 25416956, 32296183]; PEF1 [HuRI, IntAct; PMID 25416956, 32296183]; PLSCR1 [HPRD, InnateDB, SPIKE; PMID 16189514, 16713569]; PTPN6 [DOMINO, HPRD, SPIKE; PMID 15557341]; SPG21 [HuRI, IntAct; PMID 25416956, 32296183]; TFG [BioGRID, HINT, HPRD, HuRI, InnateDB, IntAct; PMID 7565764, 12813044, 11591653, 16189514, 16169070, 25416956, 27107012, 32296183]; TRAF3 [BioGRID, InnateDB; PMID 35091545, 22792062]; VPS37C [HuRI, IntAct; PMID 25416956, 32296183]

Intercellular roles and location: cell surface, extracellular, intracellular, plasma membrane transmembrane, receptor
NetPath pathways: Epidermal growth factor receptor (EGFR)